PNLIPRP2 (Homo sapiens): relations recorded in Comparative Toxicogenomics Database
Pathway Commons computed the links between genes from records about chemicals. Many just mean that two genes share a chemical or a treatment in the cited papers.

PNLIPRP2 controls consumption of monoacylglycerol [PMID 17401110].
PNLIPRP2 has its expression controlled by NOG [PMID 27188386].
PNLIPRP2 is affected by aflatoxin B1 [PMID 30157460]; aldehyde [PMID 25014914]; belinostat [PMID 27188386]; benzo[a]pyrene [PMID 27901495]; butanal [PMID 26079696]; copper(II) sulfate [PMID 19549813]; dorsomorphin [PMID 27188386]; orlistat [PMID 9822688, 17401110]; paraoxon [PMID 9822688, 17401110]; pentanal [PMID 26079696]; propanal [PMID 26079696]; sodium arsenite [PMID 29301061, 37682722]; valproic acid [PMID 24383497, 25979313, 26272509, 27188386, 28001369, 29501571].